MNXR158806: Steryl-Ester Acylhydrolase

Reaction: (8Z,11Z,14Z)-eicosatrienoate (MNXM1370278) + H(+) (MNXM1) + cholesterol (MNXM726122) = cholesteryl (8Z,11Z,14Z)-eicosatrienoate (MNXM45914) + H2O (WATER)
Mass and charge balanced.
Compounds:
- (8Z,11Z,14Z)-eicosatrienoate (MNXM1370278; chebi:71589), C20H33O2, charge -1, SMILES CCCCC/C=C\C/C=C\C/C=C\CCCCCCC(=O)[O-]
- H(+) (MNXM1; mnx:PROTON), H, charge 1, SMILES [H+]
- cholesterol (MNXM726122; chebi:16113), C27H46O, charge 0, SMILES CC(C)CCC[C@@H](C)[C@H]1CC[C@H]2[C@@H]3CC=C4C[C@@H](O)CC[C@]4(C)[C@H]3CC[C@]12C
- cholesteryl (8Z,11Z,14Z)-eicosatrienoate (MNXM45914; chebi:84346), C47H78O2, charge 0, SMILES CCCCC/C=C\C/C=C\C/C=C\CCCCCCC(=O)O[C@H]1CC[C@@]2(C)C(=CC[C@H]3[C@@H]4CC[C@H]([C@H](C)CCCC(C)C)[C@@]4(C)CC[C@@H]32)C1
- H2O (WATER; mnx:WATER), H2O, charge 0, SMILES [H]O[H]

The same reaction in each source database:
- BiGG HMR_3734 (Steryl-Ester Acylhydrolase): H+ + Chsterol c + Dihomo-gamma-linolenic acid (n-6) = H2O H2O + Cholest-5-En-3Beta-Yl (8Z,11Z,14Z-Eicosatrienoate)
- VMH HMR_3588: Water + Cholest-5-En-3Beta-Yl (8Z,11Z,14Z-Eicosatrienoate) => h + cholesterol + dihomo-gamma-linolenic acid (n-6)
- VMH HMR_3734: Water + Cholest-5-En-3Beta-Yl (8Z,11Z,14Z-Eicosatrienoate) => h + cholesterol + dihomo-gamma-linolenic acid (n-6)
